ACYP2
Organism: Homo sapiens
Identifier: P14621
Protein name: Acylphosphatase-2

Regulation collected from pathway and interaction resources:
- AR (Androgen receptor) regulates transcription of ACYP2 [HTRIdb; PMID 20610535]
- MYC (Myc proto-oncogene protein) induces transcription of ACYP2 [DoRothEA-A, HTRI, HTRIdb, RegNetwork, TRED, DoRothEA confidence A; PMID 12747840]
- Binding partners, no direction known: ACYP2 [DIP, IntAct; PMID 16084386, 12374855]

Intercellular roles and location: intracellular